Kinetic measurements of one enzymatic reaction
Homo sapiens: carboxylesterase (EC 3.1.1.1), CES1 (P23141). Source: Methylphenidate is stereoselectively hydrolyzed by human carboxylesterase CES1A1 (PMID 15082749).
  forward direction; tissue liver; rate law Michaelis-Menten; pH 7, 25 °C; concentration(L-Methylphenidate) 4e-06 to 0.000256 M, kcat/Km(L-Methylphenidate) 128.3 ± 11.67 M^-1 s^-1, kcat 0.005667 ± 0.0003333 s^-1, Km(L-Methylphenidate) 4.38e-05 ± 5.8e-06 M, concentration(unknown compound) 0.02 mg/ml
  forward direction; tissue liver; rate law Michaelis-Menten; pH 7, 25 °C; kcat 0.004667 ± 0.0001667 s^-1, concentration(unknown compound) 0.02 mg/ml, concentration(L-Methylphenidate) 4e-06 to 0.000256 M, kcat/Km(L-Methylphenidate) 116.7 ± 11.67 M^-1 s^-1, Km(L-Methylphenidate) 4.01e-05 ± 5.4e-06 M
  forward direction; tissue liver; rate law Michaelis-Menten; recombinant; pH 7, 25 °C; concentration(L-Methylphenidate) 4e-06 to 0.000256 M, concentration(unknown compound) 0.02 mg/ml, kcat/Km(L-Methylphenidate) 130 ± 13.33 M^-1 s^-1, kcat 0.005167 ± 0.0001667 s^-1, Km(L-Methylphenidate) 4.01e-05 ± 5.4e-06 M
  forward direction; tissue liver; rate law Michaelis-Menten; recombinant; pH 7, 25 °C; concentration(L-Methylphenidate) 4e-06 to 0.000256 M, concentration(unknown compound) 0.02 mg/ml, kcat 0.006 ± 0.0003333 s^-1, Km(L-Methylphenidate) 4.71e-05 ± 5.6e-06 M, kcat/Km(L-Methylphenidate) 126.7 ± 10 M^-1 s^-1
Homo sapiens: carboxylesterase (EC 3.1.1.1), CES1 (P23141). Source: Two CES1 gene mutations lead to dysfunctional carboxylesterase 1 activity in man: clinical significance and molecular basis (PMID 18485328).
  forward direction; tissue blood; rate law Michaelis-Menten; recombinant; pH 7.4, 37 °C; concentration(L-Methylphenidate) 2e-05 to 0.001 M, concentration(unknown compound) 0.5 mg/ml, Km(L-Methylphenidate) 1.293e-08 ± 2.698e-09 mol s^-1 g^-1, Vmax 0.001701 ± 0.0001965 M, Vmax/Km(L-Methylphenidate) 3.65e-05 l g^-1 s^-1

Reaction: H2O + L-Methylphenidate <-> Methanol + Ritalinic acid (SABIO-RK)
MetaNetX Reaction: MNXR131027